MSX2 (msh homeobox 2)
Homo sapiens, CollecTRI2

Regulator class: DNA-binding transcription factor
Content: signed links from curated resources and from text mining of abstracts (ExTRI2); counts in brackets are statements of an increase or a decrease

Activated targets (51):
- ABCC2 (ATP binding cassette subfamily C member 2): ExTRI2 (2 up, 0 down); PMID 29860758
- ALPP (alkaline phosphatase, placental): ExTRI2 (6 up, 0 down); PMID 20004646, 23038096
- ALX4 (ALX homeobox 4): ExTRI2; PMID 15198690
- ATOH1 (atonal bHLH transcription factor 1): ExTRI2 (4 up, 0 down); PMID 24715462, 17319963
- BMP4 (bone morphogenetic protein 4): ExTRI2, NTNU Curated (2 up, 1 down); PMID 12944425, 15499554, 28461333, 12701100, 27435625
- CASP3 (caspase 3): ExTRI2 (2 up, 2 down); PMID 29921154, 16425399
- CASP8 (caspase 8): ExTRI2; PMID 29921154
- CDKN1A (cyclin dependent kinase inhibitor 1A): ExTRI2; PMID 20682066
- CLDN1 (claudin 1): ExTRI2; PMID 26667042
- COL10A1 (collagen type X alpha 1 chain): GEREDB; PMID 18682398
- CTNNB1 (catenin beta 1): ExTRI2; PMID 27088357
- DCT (dopachrome tautomerase): ExTRI2; PMID 17960564
- DCTN6 (dynactin subunit 6): ExTRI2; PMID 17601530
- ENPP1 (ectonucleotide pyrophosphatase/phosphodiesterase 1): TFactS, NTNU Curated (3 up, 0 down); PMID 20803545
- FOXE3 (forkhead box E3): ExTRI2 (3 up, 1 down); PMID 22503753, 29921154
- FRZB (frizzled related protein): ExTRI2 (2 up, 0 down); PMID 35763224
- GATA3 (GATA binding protein 3): ExTRI2 (2 up, 0 down); PMID 30097516
- HAND1 (heart and neural crest derivatives expressed 1): ExTRI2; PMID 17601530
- HAND2 (heart and neural crest derivatives expressed 2): ExTRI2; PMID 17601530
- HSPA1B (heat shock protein family A (Hsp70) member 1B): ExTRI2; PMID 19338779
- IHH (Indian hedgehog signaling molecule): ExTRI2, GEREDB (2 up, 0 down); PMID 18682398
- LEF1 (lymphoid enhancer binding factor 1): ExTRI2; PMID 23702391
- LRP5 (LDL receptor related protein 5): ExTRI2, NTNU Curated (2 up, 0 down); PMID 21514273
- MAPK1 (mitogen-activated protein kinase 1): ExTRI2; PMID 20682066
- MITF (melanocyte inducing transcription factor): ExTRI2; PMID 10952390
- MMP2 (matrix metallopeptidase 2): ExTRI2 (2 up, 0 down); PMID 27088357
- MSX1 (msh homeobox 1): ExTRI2, GEREDB (2 up, 1 down); PMID 9846382, 31125045, 20225205, 25056439
- NANOG (Nanog homeobox): ExTRI2 (2 up, 0 down); PMID 30097516
- NKX3-1 (NK3 homeobox 1): ExTRI2, TRRUST (3 up, 0 down); PMID 22848398
- NODAL (nodal growth differentiation factor): ExTRI2; PMID 26427715
- NOTCH1 (notch receptor 1): ExTRI2, NTNU Curated (3 up, 0 down); PMID 19103190
- PCSK1 (proprotein convertase subtilisin/kexin type 1): ExTRI2 (6 up, 0 down); PMID 19147956, 20803545
- PLAA (phospholipase A2 activating protein): ExTRI2; PMID 15591538
- SALL4 (spalt like transcription factor 4): ExTRI2; PMID 30097516
- SOD1 (superoxide dismutase 1): TRRUST; PMID 22824755
- SP6 (Sp6 transcription factor): ExTRI2 (3 up, 0 down); PMID 33192593
- SP7 (Sp7 transcription factor): ExTRI2, NTNU Curated (4 up, 1 down); PMID 18703512, 12925529, 23593111, 29746183, 33691558, 17518720
- SPP1 (secreted phosphoprotein 1): ExTRI2, TFactS (1 up, 1 down); PMID 21467818, 21276840, 20965237, 23593111
- STRA8 (stimulated by retinoic acid 8): ExTRI2; PMID 22071108
- TCF7 (transcription factor 7): ExTRI2; PMID 21514273
- TGFB2 (transforming growth factor beta 2): ExTRI2, GEREDB; PMID 16513791
- TGFB3 (transforming growth factor beta 3): ExTRI2, GEREDB; PMID 16513791
- TNFSF11 (TNF superfamily member 11): ExTRI2; PMID 20156263
- TP63 (tumor protein p63): ExTRI2; PMID 16513791
- TWIST1 (twist family bHLH transcription factor 1): ExTRI2 (4 up, 0 down); PMID 30033084, 18349132, 21876555
- TYR (tyrosinase): ExTRI2 (2 up, 0 down); PMID 1903794, 2884996
- VIM (vimentin): ExTRI2 (5 up, 0 down); PMID 25736109, 27088357, 17516553, 19170109
- WNT10B (Wnt family member 10B): ExTRI2, NTNU Curated (2 up, 0 down); PMID 21514273
- WNT3A (Wnt family member 3A): ExTRI2, NTNU Curated (3 up, 0 down); PMID 21514273, 15841209
- WNT7A (Wnt family member 7A): ExTRI2, GEREDB (4 up, 0 down); PMID 15841209, 15591538, 21514273, 18487199
- WNT7B (Wnt family member 7B): ExTRI2, NTNU Curated (4 up, 0 down); PMID 21514273, 25056439, 18487199

Repressed targets (54):
- ACAN (aggrecan): ExTRI2; PMID 11668602
- ALPL (alkaline phosphatase, biomineralization associated): ExTRI2, NTNU Curated (2 up, 3 down); PMID 15383550, 28829997, 27524798, 25056439
- AMBN (ameloblastin): ExTRI2; PMID 27959403, 20934968
- AMELX (amelogenin X-linked): ExTRI2, TFactS, GEREDB, NTNU Curated (1 up, 4 down); PMID 10859305, 27959403, 29773104
- ATOH7 (atonal bHLH transcription factor 7): ExTRI2, GEREDB (0 up, 2 down); PMID 20394734
- BCL2 (BCL2 apoptosis regulator): ExTRI2, TRRUST (0 up, 2 down); PMID 21730974, 30268882
- BGLAP (bone gamma-carboxyglutamate protein): ExTRI2, TRRUST, NTNU Curated (2 up, 22 down); PMID 10569470, 15131132, 12145306, 15456894, 7877617, 9256341, 9819228, 9265625 and 6 more
- CALB1 (calbindin 1): ExTRI2 (0 up, 3 down); PMID 22614360
- CALD1 (caldesmon 1): ExTRI2, GEREDB, NTNU Curated (0 up, 2 down); PMID 17030628
- CCND1 (cyclin D1): ExTRI2, GEREDB (2 up, 3 down); PMID 20394734, 18786927, 23593111, 26468601, 23826518
- CDH1 (cadherin 1): ExTRI2 (2 up, 4 down); PMID 30097516, 25736109, 27088357, 17516553, 19170109
- CDH2 (cadherin 2): ExTRI2, TRRUST (1 up, 1 down); PMID 21730974, 19170109
- CDKN1B (cyclin dependent kinase inhibitor 1B): ExTRI2; PMID 17601530
- CEBPB (CCAAT enhancer binding protein beta): ExTRI2; PMID 15175325
- CEBPD (CCAAT enhancer binding protein delta): ExTRI2; PMID 15175325
- COL1A1 (collagen type I alpha 1 chain): ExTRI2, GEREDB (0 up, 2 down); PMID 8663211
- COL2A1 (collagen type II alpha 1 chain): GEREDB; PMID 10767084
- CXADRP1 (CXADR pseudogene 1): ExTRI2; PMID 201937
- DKK1 (dickkopf Wnt signaling pathway inhibitor 1): ExTRI2, GEREDB, NTNU Curated, Pavlidis2021 (0 up, 13 down); PMID 15841209, 18487199, 25545010, 16831933, 27524798
- DLX2 (distal-less homeobox 2): ExTRI2, TFactS, GEREDB, NTNU Curated (0 up, 3 down); PMID 11763998, 17068080
- DLX5 (distal-less homeobox 5): GEREDB; PMID 15383550
- DSPP (dentin sialophosphoprotein): ExTRI2, TFactS, NTNU Curated (0 up, 2 down); PMID 20843790, 25940145, 27524798
- EFNA4 (ephrin A4): ExTRI2; PMID 16540516
- ENAM (enamelin): ExTRI2 (1 up, 1 down); PMID 37191055, 27959403, 20934968
- FBXW2 (F-box and WD repeat domain containing 2): ExTRI2; PMID 31548378
- FOXN1 (forkhead box N1): ExTRI2 (1 up, 1 down); PMID 23702391, 19103190
- FST (follistatin): ExTRI2; PMID 33192593
- HLA-C (major histocompatibility complex, class I, C): ExTRI2; PMID 26468601
- IBSP (integrin binding sialoprotein): ExTRI2, TRRUST, NTNU Curated (2 up, 1 down); PMID 23485603, 12750290, 23593111, 21276840, 23266625
- KLK4 (kallikrein related peptidase 4): ExTRI2 (1 up, 1 down); PMID 27959403, 29773104
- KRT26 (keratin 26): ExTRI2; PMID 29863959
- KRT73 (keratin 73): ExTRI2; PMID 29863959
- MEPE (matrix extracellular phosphoglycoprotein): ExTRI2; PMID 19617624
- MYF6 (myogenic factor 6): ExTRI2; PMID 26468601
- MYOD1 (myogenic differentiation 1): ExTRI2, GEREDB (0 up, 3 down); PMID 8668339, 9209384
- MYOG (myogenin): ExTRI2; PMID 26468601
- PITX2 (paired like homeodomain 2): GEREDB; PMID 11763998
- POU4F2 (POU class 4 homeobox 2): ExTRI2, GEREDB (0 up, 2 down); PMID 20394734
- PPARG (peroxisome proliferator activated receptor gamma): ExTRI2 (0 up, 3 down); PMID 15175325, 12925529
- PROX1 (prospero homeobox 1): ExTRI2 (0 up, 4 down); PMID 22503753, 23826518, 29921154
- PTGER4 (prostaglandin E receptor 4): ExTRI2; PMID 26468601
- PTGS2 (prostaglandin-endoperoxide synthase 2): ExTRI2; PMID 26468601
- RBM15 (RNA binding motif protein 15): ExTRI2; PMID 20682066
- RBPJ (recombination signal binding protein for immunoglobulin kappa J region): ExTRI2; PMID 26940862
- RUNX2 (RUNX family transcription factor 2): ExTRI2, GEREDB, NTNU Curated, Pavlidis2021 (3 up, 17 down); PMID 11683913, 17060321, 15383550, 16115867, 22633971, 27524798, 28829997, 23593111 and 7 more
- SIX3 (SIX homeobox 3): ExTRI2, NTNU Curated (0 up, 2 down); PMID 11554737
- SOST (sclerostin): ExTRI2, NTNU Curated (0 up, 3 down); PMID 21890009, 27524798
- SOX2 (SRY-box transcription factor 2): ExTRI2, NTNU Curated (1 up, 11 down); PMID 16118513, 34306330, 31548378, 26427715
- TAGLN (transgelin): ExTRI2, GEREDB, NTNU Curated (0 up, 3 down); PMID 17030628
- TNC (tenascin C): ExTRI2; PMID 19769717
- TNF (tumor necrosis factor): ExTRI2 (0 up, 2 down); PMID 34306330
- WDR5 (WD repeat domain 5): GEREDB; PMID 20440096
- WNT2B (Wnt family member 2B): ExTRI2; PMID 19360354
- WNT5A (Wnt family member 5A): ExTRI2; PMID 22100262, 27435625

Targets with no sign in the literature, given a positive sign by the database's default rules (15):
- ACTA1 (actin alpha 1, skeletal muscle): ExTRI2; PMID 36939786
- ABCG2 (ATP binding cassette subfamily G member 2 (JR blood group)): ExTRI2, TRRUST, NTNU Curated; PMID 21465479, 23262099
- EFNA5 (ephrin A5): ExTRI2, NTNU Curated; PMID 23425387
- FGF8 (fibroblast growth factor 8): ExTRI2; PMID 28461333
- EPHA7 (EPH receptor A7): ExTRI2, NTNU Curated; PMID 23425387
- GNRH1 (gonadotropin releasing hormone 1): TFactS
- POSTN (periostin): ExTRI2; PMID 15042709
- KRT14 (keratin 14): ExTRI2; PMID 28461333
- GPNMB (glycoprotein nmb): NTNU Curated; PMID 21503878
- PKD1 (polycystin 1, transient receptor potential channel interacting): NTNU Curated; PMID 20803545
- GJA1 (gap junction protein alpha 1): ExTRI2; PMID 18285513
- ACVR1 (activin A receptor type 1): ExTRI2; PMID 18948634
- NKX2-5 (NK2 homeobox 5): ExTRI2; PMID 25887857, 21567924, 15673394
- LAMA3 (laminin subunit alpha 3): GEREDB; PMID 15499554
- PRAME (PRAME nuclear receptor transcriptional regulator): ExTRI2; PMID 30033084
